The reduction of hydroperoxides by selenocysteine-containing glutathione peroxidases (GPx)
Extracellular Glutathione Peroxidase GPx3 and Its Role in Cancer. Caroline Chang, et al. Cancers (Basel). 2020 Aug;12(8):2197. PMC7464599, F1

Schematic of the reduction of hydroperoxides by selenocysteine-containing glutathione peroxidases (GPx). The selenolate state (GPx-Se-) reduces hydroperoxides to water to form the oxidized selenenic acid (GPx-SeOH). GPx-SeOH reacts with GSH to generate selenenyl sulfide (GPx-SeSG), which is regenerated to the active selenol following nucleophilic attack of a second GSH and formation of oxidized glutathione (GSSG). GSSG is reduced back to GSH by glutathione reductase (GR). Nicotinamide adenine dinucleotide phosphate (NADPH) reducing equivalents for this reaction are mainly derived from isocitrate dehydrogenases (IDH)1/2, including the forward reaction of IDH2 in the tricarboxylic acid (TCA) cycle, and via the reduction of glucose-6-phosphate (G6P) in the pentose phosphate pathway by glucose-6-phosphate dehydrogenase (G6PDH). (Enzymes are indicated by boxes; α-KG: α-ketoglutarate; IC: isocitrate; 6PG: 6-phospho-gluconate).
